ZBTB4 (Homo sapiens): relations recorded in Comparative Toxicogenomics Database
Pathway Commons computed the links between genes from records about chemicals. Many just mean that two genes share a chemical or a treatment in the cited papers.

ZBTB4 has its expression controlled by INS [PMID 28628672]; NOG [PMID 27188386].
ZBTB4 is affected by 2,3,7,8-tetrachlorodibenzodioxine [PMID 20106945, 21632981, 26238291]; 3-isobutyl-1-methyl-7H-xanthine [PMID 28628672]; 3-methylcholanthrene [PMID 20348232]; Aflatoxin B2 alpha [PMID 30157460]; Arsenic [PMID 25304211]; CGP 52608 [PMID 28238834]; Enterolactone [PMID 19167446]; N(alpha)-methyl-L-tryptophan [PMID 31054353]; Silver [PMID 26014281]; benzo[a]pyrene [PMID 22316170, 27901495]; benzo[a]pyrene diol epoxide I [PMID 19150397]; bisphenol A [PMID 32981897]; bisphenol F [PMID 28628672]; cadmium atom [PMID 35301059]; copper(II) sulfate [PMID 19549813]; coumestrol [PMID 19167446]; dexamethasone [PMID 28628672]; dorsomorphin [PMID 27188386]; ethyl methanesulfonate [PMID 23649840]; indometacin [PMID 28628672]; iron dichloride [PMID 35984750]; lead(0) [PMID 28903495]; leflunomide [PMID 28988120]; methyl methanesulfonate [PMID 23649840]; urethane [PMID 28818685].
ZBTB4 is affected by valproic acid [PMID 25979313, 26272509, 27188386, 28001369]; zoledronic acid [PMID 20977926].
ZBTB4 is in a complex with AHR; RORA.